A KEGG ortholog group

[Reactions catalysed]
Deoxyguanidinoproclavaminic acid + 2-Oxoglutarate + Oxygen <=> Guanidinoproclavaminic acid + Succinate + CO2 (R05466)
Proclavaminic acid + Oxygen + 2-Oxoglutarate <=> Dihydroclavaminic acid + CO2 + Succinate + H2O (R05468)
Dihydroclavaminic acid + Oxygen + 2-Oxoglutarate <=> Clavaminic acid + Succinate + CO2 + H2O (R05469)

[Pathways]
Clavulanic acid biosynthesis (map00331)
Metabolic pathways (map01100)
Biosynthesis of secondary metabolites (map01110)

[Modules]
Clavaminate biosynthesis, arginine + glyceraldehyde-3P => clavaminate (M00674)

[Functional classification]
Enzymes > 1. Oxidoreductases > 1.14  Acting on paired donors, with incorporation or reduction of molecular oxygen > 1.14.11  With 2-oxoglutarate as one donor, and incorporation of one atom of oxygen into each donor > 1.14.11.21  this ortholog

The ortholog described above: clavaminate synthase
KEGG ortholog K12675
Symbol: cs
EC: 1.14.11.21

[Cross-references]
GO: 0033758

[References]
Wu TK et al. Identification, cloning, sequencing, and overexpression of the gene encoding proclavaminate amidino hydrolase and characterization of protein function in clavulanic acid biosynthesis. J Bacteriol 177:3714-20 (1995) PMID:7601835 [Cyanobacteria_CYB]
Zhang Z et al. Structural origins of the selectivity of the trifunctional oxygenase clavaminic acid synthase. Nat Struct Biol 7:127-33 (2000) doi:10.1038/72398
